Mammalian Hippo‐YAP signaling network
The role of Hippo‐YAP signaling in squamous cell carcinomas. Tomohiko Maehama, et al. Cancer Sci. 2021 Jan;112(1):51-60. PMC7780025, Figure 1

Mammalian Hippo‐YAP signaling network. Hippo‐YAP signaling is controlled by high cell density, external mechanical forces, rigidity of the ECM, integrin‐SRC signaling, and the binding of certain growth factors or hormones to G‐protein‐coupled receptors. The core components of the mammalian canonical Hippo pathway are MST kinases, LATS/NDR kinases, the SAV1 adaptor and the MOB1 adaptor. When LATS/NDR phosphorylates YAP1/TAZ, these effectors bind to 14‐3‐3 proteins and are retained in the cytoplasm. Phosphorylated YAP1/TAZ also bind to SCFβTRCP, promoting their degradation and preventing the activation of TEAD transcription factors driving the expression of cell survival/anti‐apoptosis genes (such as CTGF, CYR61, AXL, BIRC5). Components of the tight and adherens junctions (such as AMOT, α‐Catenin, PTPN14, Scribble) also bind to phospho‐YAP1/TAZ to control their cytoplasmic localization and activity

Candidate Homo sapiens genes, from OCR of the figure and alias matching: SRC, NF2, YAP1, MST1, AMOT, SAV1, LATS1, LATS2, PTPN14, SCRIB, TEAD1, TEAD2, TEAD4, TEAD3
